MNXR134176: glucuronosyltransferase

Reaction: UDP-alpha-D-glucuronate + N-Hydroxyamino-1-methyl-6-phenylimidazo(4,5-b)pyridine = N-Hydroxyamino-1-methyl-6-phenylimidazo(4,5-b)pyridine-N2-glucuronide
Not balanced or not checked.
Compounds:
- UDP-alpha-D-glucuronate (MNXM1104890; chebi:58052), C15H19N2O18P2, charge -3, SMILES O=C1C=CN([C@@H]2O[C@H](COP(=O)([O-])OP(=O)([O-])O[C@H]3O[C@H](C(=O)[O-])[C@@H](O)[C@H](O)[C@H]3O)[C@@H](O)[C@H]2O)C(=O)N1
- N-Hydroxyamino-1-methyl-6-phenylimidazo(4,5-b)pyridine (MNXM164956; sabiorkM:24820)
- N-Hydroxyamino-1-methyl-6-phenylimidazo(4,5-b)pyridine-N2-glucuronide (MNXM168567; sabiorkM:24877)
EC numbers: 2.4.1.17 (glucuronosyltransferase)

The same reaction in each source database:
- SABIO-RK 9991: UDPglucuronate + N-Hydroxyamino-1-methyl-6-phenylimidazo(4,5-b)pyridine = N-Hydroxyamino-1-methyl-6-phenylimidazo(4,5-b)pyridine-N2-glucuronide
